A lipid-related gene of Mus musculus (LIPID MAPS Proteome Database).

EC Number: 1.14.13.17
Catalytic Activity: Cholesterol + NADPH + O(2) = 7-alpha- hydroxycholesterol + NADP(+) + H(2)O.
Cofactor: Name=heme; Xref=ChEBI:CHEBI:30413; Evidence={ECO:0000250};
Function: Catalyzes a rate-limiting step in cholesterol catabolism and bile acid biosynthesis by introducing a hydrophilic moiety at position 7 of cholesterol. Important for cholesterol homeostasis. {ECO:0000269 PubMed:14522988}.
Induction: Up-regulated by fasting, returns to ground state upon feeding. Up-regulated by experimentally induced diabetes. Down- regulated by insulin treatment. {ECO:0000269 PubMed:14522988, ECO:0000269 PubMed:17636037}.
Pathway: Lipid metabolism; bile acid biosynthesis.
Similarity: Belongs to the cytochrome P450 family. {ECO:0000305}.
Subcellular Location: Endoplasmic reticulum membrane; Peripheral membrane protein. Microsome membrane; Peripheral membrane protein.
KEGG pathways: Bile secretion; PPAR signaling pathway
GO function: cholesterol 7-alpha-monooxygenase activity (ISS); heme binding (IEA); iron ion binding (IEA)
GO process: bile acid biosynthetic process (ISS); cellular response to cholesterol (ISS); cellular response to glucose stimulus (ISS); cholesterol catabolic process (ISS); cholesterol homeostasis (ISS); positive regulation of bile acid biosynthetic process (TAS); regulation of bile acid biosynthetic process (ISS)
GO component: endoplasmic reticulum (IEA); intracellular membrane-bounded organelle (ISS); membrane (IEA)
Domains: Cytochrome P450; Cytochrome P450, E-class, group IV; Cytochrome P450, cholesterol 7-alpha-monooxygenase-type; Cytochrome P450, conserved site

Together, these records describe Cyp7a1, cytochrome P450, family 7, subfamily a, polypeptide 1 (Mus musculus).